Curated chemical-gene interactions, Comparative Toxicogenomics Database
Organism: Homo sapiens

The compound results in increased expression of mRNA:
- AGTR1, ALOX5, BCL2, CALCA, CCL2, CX3CL1, EDNRA, F3, FASLG, HMOX1, MMP9, PF4, PLAT, VCAM1 (PMID 31655124)
- APOA4 (PMID 11983814)
- ICAM1 (PMID 18508964)
- SCD (PMID 18063403)
- SCD (PMID 7961698)
- SLC2A5 (PMID 12820898)

The compound results in decreased expression of mRNA:
- CASP3, FAS, HPRT1, ITGB1 (PMID 31655124)
- ACACB, PPARGC1A, SLC2A4 (PMID 18063403)
- HNF4A (PMID 17992261)
- MYC (PMID 2558650)

The compound results in increased secretion of protein:
- CCL2 (PMID 19158351)
- INS (PMID 23533474)

The compound results in increased expression of protein:
- ICAM1 (PMID 18508964)
- SLC2A5 (PMID 8554516)

The compound results in decreased expression of protein:
- NOS3 (PMID 18508964)
- SHBG (PMID 17992261)

The compound results in decreased susceptibility to protein:
- INS (PMID 12010179)

The compound binds to protein mutant form:
- SOD1 (PMID 12626432)

Interactions in context:
- Fenofibrate inhibits the reaction [[the compound co-treated with Palmitic Acid] results in decreased expression of ACACA protein modified form] (PMID 32730863)
- Fenofibrate inhibits the reaction [[the compound co-treated with Palmitic Acid] results in increased expression of ACACA protein] (PMID 32730863)
- [the compound co-treated with Palmitic Acid] results in decreased expression of ACACA protein modified form (PMID 32730863)
- [the compound co-treated with Palmitic Acid] results in increased expression of ACACA protein (PMID 32730863)
- [the compound co-treated with Glucose] results in increased glycation of ALB protein (PMID 36933777)
- pimagedine inhibits the reaction [[the compound co-treated with Glucose] results in increased glycation of ALB protein] (PMID 36933777)
- ursonic acid inhibits the reaction [[the compound co-treated with Glucose] results in increased glycation of ALB protein] (PMID 36933777)
- Fenofibrate inhibits the reaction [[the compound co-treated with Palmitic Acid] results in increased activity of CASP3 protein] (PMID 32730863)
- [the compound co-treated with Palmitic Acid] results in increased activity of CASP3 protein (PMID 32730863)
- acetovanillone inhibits the reaction [the compound results in increased secretion of CCL2 protein] (PMID 19158351)
- Acetylcysteine inhibits the reaction [the compound results in increased secretion of CCL2 protein] (PMID 19158351)
- Allopurinol inhibits the reaction [[the compound co-treated with Uric Acid] results in increased secretion of CCL2 protein] (PMID 19158351)
- Allopurinol inhibits the reaction [the compound results in increased secretion of CCL2 protein] (PMID 19158351)
- [the compound co-treated with Uric Acid] results in increased secretion of CCL2 protein (PMID 19158351)
- Glucose inhibits the reaction [the compound results in increased secretion of CCL2 protein] (PMID 19158351)
- KHK protein promotes the reaction [the compound results in increased secretion of CCL2 protein] (PMID 19158351)
- Mn(III) 5,10,15,20-tetrakis(N-methylpyridinium-2-yl)porphyrin inhibits the reaction [the compound results in increased secretion of CCL2 protein] (PMID 19158351)
- Superoxides affects the reaction [the compound results in increased secretion of CCL2 protein] (PMID 19158351)
- Fenofibrate inhibits the reaction [[the compound co-treated with Palmitic Acid] results in increased expression of CYCS protein] (PMID 32730863)
- [the compound co-treated with Palmitic Acid] results in increased expression of CYCS protein (PMID 32730863)
- DEK protein results in decreased chemical synthesis of and results in decreased secretion of the compound (PMID 28558019)
- Fenofibrate inhibits the reaction [[the compound co-treated with Palmitic Acid] results in increased expression of DNM1L protein] (PMID 32730863)
- [the compound co-treated with Palmitic Acid] results in increased expression of DNM1L protein (PMID 32730863)
- Fenofibrate inhibits the reaction [[the compound co-treated with Palmitic Acid] results in increased expression of FASN protein] (PMID 32730863)
- [the compound co-treated with Palmitic Acid] results in increased expression of FASN protein (PMID 32730863)
- Fenofibrate inhibits the reaction [[the compound co-treated with Palmitic Acid] results in increased expression of FIS1 protein] (PMID 32730863)
- [the compound co-treated with Palmitic Acid] results in increased expression of FIS1 protein (PMID 32730863)
- Cerulenin inhibits the reaction [the compound results in decreased expression of HNF4A mRNA] (PMID 17992261)
- 2,2'-(hydroxynitrosohydrazono)bis-ethanamine inhibits the reaction [the compound results in increased expression of ICAM1 protein] (PMID 18508964)
- Adenosine Triphosphate inhibits the reaction [the compound results in increased expression of ICAM1 protein] (PMID 18508964)
- KHK protein promotes the reaction [the compound results in decreased abundance of Adenosine Triphosphate] (PMID 19158351)
- KHK protein promotes the reaction [the compound results in increased abundance of Reactive Oxygen Species] (PMID 19158351)
- Fenofibrate inhibits the reaction [[the compound co-treated with Palmitic Acid] results in decreased expression of MFN2 protein] (PMID 32730863)
- [the compound co-treated with Palmitic Acid] results in decreased expression of MFN2 protein (PMID 32730863)
- Fenofibrate inhibits the reaction [[the compound co-treated with Palmitic Acid] results in decreased expression of NFE2L2 protein] (PMID 32730863)
- [the compound co-treated with Palmitic Acid] results in decreased expression of NFE2L2 protein (PMID 32730863)
- the compound affects the reaction [NR2F1 protein binds to SHBG promoter] (PMID 17992261)
- Fenofibrate inhibits the reaction [[the compound co-treated with Palmitic Acid] results in decreased expression of OPA1 protein] (PMID 32730863)
- [the compound co-treated with Palmitic Acid] results in decreased expression of OPA1 protein (PMID 32730863)
- the compound promotes the reaction [PAIP2 protein binds to SLC2A5 3' UTR] (PMID 12820898)
- Fenofibrate inhibits the reaction [[the compound co-treated with Palmitic Acid] results in decreased expression of PPARGC1A protein] (PMID 32730863)
- [the compound co-treated with Palmitic Acid] results in decreased expression of PPARGC1A protein (PMID 32730863)
- Cerulenin inhibits the reaction [the compound results in decreased expression of SHBG protein] (PMID 17992261)
- Fenofibrate inhibits the reaction [[the compound co-treated with Palmitic Acid] results in decreased expression of SIRT1 protein] (PMID 32730863)
- [the compound co-treated with Palmitic Acid] results in decreased expression of SIRT1 protein (PMID 32730863)
- SLC2A11 protein results in increased transport of the compound (PMID 17710649)
- the compound inhibits the reaction [SLC2A2 protein results in increased transport of Deoxyglucose] (PMID 8457197)
- Glucose inhibits the reaction [SLC2A2 protein results in increased transport of the compound] (PMID 8457197)
- Maltose inhibits the reaction [SLC2A2 protein results in increased transport of the compound] (PMID 8457197)
- SLC2A2 protein results in increased transport of the compound (PMID 17710649, 8457197)
- Colforsin promotes the reaction [the compound results in increased expression of SLC2A5 mRNA] (PMID 12820898)
- [the compound results in increased abundance of Cyclic AMP] which results in increased stability of SLC2A5 mRNA (PMID 12820898)
- SLC2A5 protein results in increased transport of the compound (PMID 1634504, 16960373, 17710649)
- SLC2A7 protein results in increased transport of the compound (PMID 15033637, 17710649)
- the compound promotes the reaction [SLC2A9 protein alternative form results in increased transport of Uric Acid] (PMID 18842065)
- SLC2A9 protein results in increased transport of the compound (PMID 17710649)
- the compound promotes the reaction [SOD1 protein mutant form results in increased chemical synthesis of Hydrogen Peroxide] (PMID 12626432)
- [SORD protein results in increased metabolism of Sorbitol] which results in increased abundance of the compound (PMID 32367058)
- the compound promotes the reaction [XDH protein results in increased chemical synthesis of Uric Acid] (PMID 19158351)
- XDH protein promotes the reaction [the compound results in increased abundance of Reactive Oxygen Species] (PMID 19158351)

Effects on cell and tissue processes:
- Fenofibrate inhibits the reaction [[the compound co-treated with Palmitic Acid] results in decreased cellular calcium ion homeostasis], in Hep G2 Cells (PMID 32730863)
- Fenofibrate inhibits the reaction [[[the compound co-treated with Palmitic Acid] results in decreased cellular calcium ion homeostasis] which results in increased abundance of Calcium], in Hep G2 Cells (PMID 32730863)
- [the compound co-treated with Palmitic Acid] results in decreased cellular calcium ion homeostasis, in Hep G2 Cells (PMID 32730863)
- [[the compound co-treated with Palmitic Acid] results in decreased cellular calcium ion homeostasis] which results in increased abundance of Calcium, in Hep G2 Cells (PMID 32730863)
- the compound results in decreased cellular metabolic process, in Human Umbilical Vein Endothelial Cells (PMID 31655124)
- the compound results in increased cellular senescence, in Human Umbilical Vein Endothelial Cells (PMID 31655124)
- [[Glucose co-treated with Uric Acid] results in increased fructose biosynthetic process] which results in increased abundance of the compound, in Hep G2 Cells (PMID 30651350)
- [Glucose results in increased fructose biosynthetic process] which results in increased abundance of the compound, in Hep G2 Cells, Intracellular Space (PMID 30651350)
- [Uric Acid results in increased fructose biosynthetic process] which results in increased abundance of the compound, in Hep G2 Cells, Intracellular Space (PMID 30651350)
- [Ribavirin affects fructose metabolic process] which results in increased abundance of the compound, in Lung, Cell Line, Tumor (PMID 36529159)
- [the compound results in increased negative regulation of mitotic cell cycle] which results in increased G0 to G1 transition, in Human Umbilical Vein Endothelial Cells (PMID 31655124)
- [the compound results in increased negative regulation of mitotic cell cycle] which results in decreased G2/M transition of mitotic cell cycle, in Human Umbilical Vein Endothelial Cells (PMID 31655124)
- Fenofibrate inhibits the reaction [[the compound co-treated with Palmitic Acid] results in increased lipid droplet formation], in Hep G2 Cells (PMID 32730863)
- [the compound co-treated with Palmitic Acid] results in increased lipid droplet formation, in Hep G2 Cells (PMID 32730863)
- Fenofibrate inhibits the reaction [[the compound co-treated with Palmitic Acid] results in decreased mitochondrial electron transport, cytochrome c to oxygen], in Hep G2 Cells (PMID 32730863)
- [the compound co-treated with Palmitic Acid] results in decreased mitochondrial electron transport, cytochrome c to oxygen, in Hep G2 Cells (PMID 32730863)
- Fenofibrate inhibits the reaction [[the compound co-treated with Palmitic Acid] results in decreased mitochondrial electron transport, NADH to ubiquinone], in Hep G2 Cells (PMID 32730863)
- [the compound co-treated with Palmitic Acid] results in decreased mitochondrial electron transport, NADH to ubiquinone, in Hep G2 Cells (PMID 32730863)
- Fenofibrate inhibits the reaction [[the compound co-treated with Palmitic Acid] results in decreased mitochondrial electron transport, succinate to ubiquinone], in Hep G2 Cells (PMID 32730863)
- [the compound co-treated with Palmitic Acid] results in decreased mitochondrial electron transport, succinate to ubiquinone, in Hep G2 Cells (PMID 32730863)
- Fenofibrate inhibits the reaction [[the compound co-treated with Palmitic Acid] results in decreased mitochondrial electron transport, ubiquinol to cytochrome c], in Hep G2 Cells (PMID 32730863)
- [the compound co-treated with Palmitic Acid] results in decreased mitochondrial electron transport, ubiquinol to cytochrome c, in Hep G2 Cells (PMID 32730863)
- [the compound results in increased negative regulation of mitotic cell cycle] which results in decreased mitotic S phase, in Human Umbilical Vein Endothelial Cells (PMID 31655124)
- Fenofibrate inhibits the reaction [[the compound co-treated with Palmitic Acid] results in increased negative regulation of aconitate hydratase activity], in Hep G2 Cells (PMID 32730863)
- [the compound co-treated with Palmitic Acid] results in increased negative regulation of aconitate hydratase activity, in Hep G2 Cells (PMID 32730863)
- Fenofibrate inhibits the reaction [[the compound co-treated with Palmitic Acid] results in increased negative regulation of mitochondrial membrane potential], in Hep G2 Cells, Mitochondria (PMID 32730863)
- [the compound co-treated with Palmitic Acid] results in increased negative regulation of mitochondrial membrane potential, in Hep G2 Cells, Mitochondria (PMID 32730863)
- the compound results in increased negative regulation of mitotic cell cycle, in Human Umbilical Vein Endothelial Cells (PMID 31655124)
- Fenofibrate inhibits the reaction [[the compound co-treated with Palmitic Acid] results in increased negative regulation of oxygen metabolic process], in Hep G2 Cells (PMID 32730863)
- [the compound co-treated with Palmitic Acid] results in increased negative regulation of oxygen metabolic process, in Hep G2 Cells (PMID 32730863)
- Fenofibrate inhibits the reaction [[the compound co-treated with Palmitic Acid] results in increased positive regulation of superoxide anion generation], in Hep G2 Cells, Mitochondria (PMID 32730863)
- [the compound co-treated with Palmitic Acid] results in increased positive regulation of superoxide anion generation, in Hep G2 Cells, Mitochondria (PMID 32730863)
- Fenofibrate inhibits the reaction [[the compound co-treated with Palmitic Acid] results in increased positive regulation of triglyceride biosynthetic process], in Hep G2 Cells (PMID 32730863)
- [the compound co-treated with Palmitic Acid] results in increased positive regulation of triglyceride biosynthetic process, in Hep G2 Cells (PMID 32730863)
- [ochratoxin A affects regulation of cellular metabolic process] which results in increased abundance of the compound, in Kidney Tubules, Proximal, Cell Line (PMID 30559759)
- the compound affects regulation of mitochondrial membrane potential, in Liver, Cell Line, Mitochondria (PMID 37046073)
- the compound results in decreased tube formation, in Human Umbilical Vein Endothelial Cells (PMID 31655124)

Compound: Fructose (MeSH D005632)
